Reaction catalysed:
- germacra-1(10),4,11(13)-trien-12-oate + reduced [NADPH--hemoprotein reductase] + O2 = 8-epi-inunolide + oxidized [NADPH--hemoprotein reductase] + 2 H2O
Rhea reactions: germacra-1(10),4,11(13)-trien-12-oate + reduced [NADPH--hemoprotein reductase] + O2 = 8-epi-inunolide + oxidized [NADPH--hemoprotein reductase] + 2 H2O (RHEA:57968)
Cofactors recorded on its proteins: heme (1)
Pathways recorded on its proteins:
- Secondary metabolite biosynthesis; terpenoid biosynthesis (1)

Swiss-Prot proteins (1 in 1 organisms):
- Inula hupehensis (Inula helianthus-aquatilis subsp. hupehensis): CYP71BL6 (A0A2H4DGV8)

This is EC 1.14.14.170, 8-epi-inunolide synthase.
Other names: CYP71BL1
Class: Oxidoreductases (EC 1.-.-.-) > Acting on paired donors, with incorporation or reduction of molecular oxygen. The oxygen incorporated need not be derived from O2 (EC 1.14.-.-) > With reduced flavin or flavoprotein as one donor, and incorporation of one atom of oxygen (EC 1.14.14.-)
Comments:
- A cytochrome P450 (heme-thiolate) protein from the plant Inula hupehensis.
- The enzyme also produces 8beta-hydroxygermacra-1(10),4,11(13)-triene-12-oate (EC 1.14.14.168).
